Organism: Shewanella pealeana (strain ATCC 700345 / ANG-SQ1)

Member: Phosphomethylpyrimidine synthase, gene thiC (Spea_2383), UniProt A8H566, EC 4.1.99.17
  5-amino-1-(5-phospho-beta-D-ribosyl)imidazole + S-adenosyl-L-methionine = 4-amino-2-methyl-5-(phosphooxymethyl)pyrimidine + CO + 5'-deoxyadenosine + formate + L-methionine + 3 H(+) [RHEA:24840]
  Cofactors: [4Fe-4S] cluster
  Function: Catalyzes the synthesis of the hydroxymethylpyrimidine phosphate (HMP-P) moiety of thiamine from aminoimidazole ribotide (AIR) in a radical S-adenosyl-L-methionine (SAM)-dependent reaction.
  Evidence for the pathway: by sequence model
Member: Thiazole synthase, gene thiG (Spea_2379), UniProt A8H562, EC 2.8.1.10
  [ThiS sulfur-carrier protein]-C-terminal-Gly-aminoethanethioate + 2-iminoacetate + 1-deoxy-D-xylulose 5-phosphate = [ThiS sulfur-carrier protein]-C-terminal Gly-Gly + 2-[(2R,5Z)-2-carboxy-4-methylthiazol-5(2H)-ylidene]ethyl phosphate + 2 H2O + H(+) [RHEA:26297]
  Location: Cytoplasm
  Evidence for the pathway: by sequence model
Member: tRNA sulfurtransferase, gene thiI (Spea_2986), UniProt A8H6W6, EC 2.8.1.4
  [ThiI sulfur-carrier protein]-S-sulfanyl-L-cysteine + a uridine in tRNA + 2 reduced [2Fe-2S]-[ferredoxin] + ATP + H(+) = [ThiI sulfur-carrier protein]-L-cysteine + a 4-thiouridine in tRNA + 2 oxidized [2Fe-2S]-[ferredoxin] + AMP + diphosphate [RHEA:24176]
  [ThiS sulfur-carrier protein]-C-terminal Gly-Gly-AMP + S-sulfanyl-L-cysteinyl-[cysteine desulfurase] + AH2 = [ThiS sulfur-carrier protein]-C-terminal-Gly-aminoethanethioate + L-cysteinyl-[cysteine desulfurase] + A + AMP + 2 H(+) [RHEA:43340]
  Location: Cytoplasm
  Function: Catalyzes the ATP-dependent transfer of a sulfur to tRNA to produce 4-thiouridine in position 8 of tRNAs, which functions as a near-UV photosensor. Also catalyzes the transfer of sulfur to the sulfur carrier protein ThiS, forming ThiS-thiocarboxylate. This is a step in the synthesis of thiazole, in the thiamine biosynthesis pathway. The sulfur is donated as persulfide by IscS.
  Evidence for the pathway: by sequence model

Pathway: thiamine diphosphate biosynthesis (cofactor biosynthesis) in Shewanella pealeana (strain ATCC 700345 / ANG-SQ1).
